MNXR171798: reaction in the MetaNetX namespace

Reaction: FADH2 + H(+) + (+)-malbrancheamide B = FAD + chloride + (+)-premalbrancheamide
Mass and charge balanced.

The same reaction in each source database:
- Rhea 62308: (+)-premalbrancheamide + FADH2 + chloride + O2 = (+)-malbrancheamide B + FAD + 2 H2O
